hsa-miR-548o-5p
Homo sapiens, DIANA-TarBase

Experimentally supported targets (158):
NBN, RBBP9, FYTTD1, RESF1, URB2, CCDC47, OAS2, TLCD4, ANP32A, IFT38, LNPEP, TRA2B, UBE4A, ATM, CPNE8, MEF2A, G3BP1, IRF1, UBE2A, KLF13, BAX, LSM8, SLC12A2, MMD, BMP2K,
PRDM1, CPEB3, BACH1, PHTF2, CAPN2, FOXN2, OSTM1, ZNF124, RPRD1A, PKN2, QNG1, ATP1B1, FAM219B, CTSC, PCGF5, REV3L, E2F7, HIVEP2, ZCCHC14, DDIT4, DCP2, ISOC1, RALGAPB, ENPP4, DNAJB14,
BCLAF1, CTNNB1, TAOK3, CEMIP2, RORA, ARPP19, TMPO, PCNX4, GNA13, NUDT3, PBX3, SPOPL, MX1, KIAA0040, CGAS, TMEM214, IFI44L, KRAS, ZMYM5, MIDEAS, CYP27C1, MAP3K20, NUP155, HYCC1, DIP2B,
SLC15A4, PRRC1, RDX, LY75, ADAM17, MTNAP1, PPP1R27, TMED7, TMED4, CASP2, LIG4, TBCEL, ARID3A, DVL3, ECHDC1, ZNF431, GPALPP1, SYNCRIP, FOXO1, BRWD1, FAM78A, ACTB, ACSL4, DUSP5, PELI1,
NIN, SPATS2, TRERF1, TP53INP1, SERBP1, ITGAV, KLHL36, DBNDD1, APAF1, FAM135A, PPM1K, MBNL1, CELF2, ITGAE, NUP54, PARP16, ITGB8, RFX7, RIOK3, PPP1R18, ZBTB38, SIRT1, ARL6IP1, TULP4, TRIM59,
LRP6, NUDT21, USP4, SLC4A7, FAM217B, PTEN, PUM2, ZC3H12C, CEP70, STOM, MIGA1, PIK3R1, NETO2, DUSP7, ADNP2, SYNRG, FBXO21, BCLAF3, ABHD2, STK17B, SDE2, F13A1, CREB3L2, EAF1, RPA2,
SOS1, GFPT1, ZMAT3, MYLIP, SPATA13, EID3, DCP1A, AKAP5
